Reaction: L-Proline + NADP+ <-> H+ + NADPH + (S)-1-Pyrroline-5-carboxylate (SABIO-RK)

Arabidopsis thaliana: pyrroline-5-carboxylate reductase (EC 1.5.1.2), PROC1 (P54904). Source: Plant P5C reductase as a new target for aminomethylenebisphosphonates (PMID 17474756).
  NADPH + (S)-1-Pyrroline-5-carboxylate + H+ => NADP+ + L-Proline; rate law Michaelis-Menten; recombinant; pH 7.4, 35 °C; concentration(NADPH) 1.2e-05 to 6e-05 M, Km(NADPH) 2.4e-05 ± 1e-06 M
  NADPH + H+ + (S)-1-Pyrroline-5-carboxylate => L-Proline + NADP+; inhibited by 3,5-Dichloropyridyl-aminomethylenebisphosphonic acid; rate law Noncompetitive inhibition; recombinant; pH 7.4, 35 °C; Ki(3,5-Dichloropyridyl-aminomethylenebisphosphonic acid) 0.00023 ± 1.1e-05 M, concentration(NADPH) 1.2e-05 to 6e-05 M, concentration(3,5-Dichloropyridyl-aminomethylenebisphosphonic acid) 5e-05 to 0.0002 M
Homo sapiens: pyrroline-5-carboxylate reductase (EC 1.5.1.2), PYCR2 (Q96C36). Source: Purified human erythrocyte pyrroline-5-carboxylate reductase. Preferential oxidation of NADPH (PMID 2722838).
  NADPH + (S)-1-Pyrroline-5-carboxylate + H+ => L-Proline + NADP+; tissue erythrocyte; rate law Michaelis-Menten; pH 6.8, 37 °C; Vmax 0.06167 mol s^-1 g^-1, concentration((S)-1-Pyrroline-5-carboxylate) 0 to 0.001 M, concentration(NADPH) 0.001 M, Km((S)-1-Pyrroline-5-carboxylate) 0.00023 M
  NADPH + (S)-1-Pyrroline-5-carboxylate + H+ => NADP+ + L-Proline; tissue erythrocyte; rate law Michaelis-Menten; pH 6.8, 37 °C; Vmax 0.06167 mol s^-1 g^-1, concentration(NADPH) 0 to 0.001 M, Km(NADPH) 4e-05 M, concentration((S)-1-Pyrroline-5-carboxylate) 0.0007 M
  NADPH + H+ + (S)-1-Pyrroline-5-carboxylate => L-Proline + NADP+; tissue erythrocyte; rate law Michaelis-Menten; pH 6.8, 37 °C; Km(NADPH) 6.3e-05 M, concentration(NADPH) 0 to 0.001 M, concentration((S)-1-Pyrroline-5-carboxylate) 0.00068 M
  NADPH + H+ + (S)-1-Pyrroline-5-carboxylate => L-Proline + NADP+; tissue erythrocyte; rate law Michaelis-Menten; pH 6.8, 37 °C; concentration(NADP+) 0.00114 M, Km(NADPH) 0.0003 M, concentration((S)-1-Pyrroline-5-carboxylate) 0.00068 M
Pisum sativum: pyrroline-5-carboxylate reductase (EC 1.5.1.2), PROC (Q04708). Source: Pyrroline-5-Carboxylate Reductase Is in Pea (Pisum sativum L.) Leaf Chloroplasts (PMID 16667072).
  (S)-1-Pyrroline-5-carboxylate + H+ + NADPH => NADP+ + L-Proline; tissue leaf; rate law Michaelis-Menten; pH 7.5; concentration((S)-1-Pyrroline-5-carboxylate) 0.002 M, Vmax 3.167e-06 mol s^-1 g^-1, Km(NADPH) 0.00012 M
  NADPH + (S)-1-Pyrroline-5-carboxylate + H+ => L-Proline + NADP+; tissue shoot; rate law Michaelis-Menten; pH 7.5; Vmax 1.383e-05 mol s^-1 g^-1, concentration((S)-1-Pyrroline-5-carboxylate) 0.002 M, Km(NADPH) 0.0001 M
Pseudomonas aeruginosa: pyrroline-5-carboxylate reductase (EC 1.5.1.2).
  (S)-1-Pyrroline-5-carboxylate + NADPH + H+ => L-Proline + NADP+; rate law Hyperbolic; pH 6.5, 22 °C; concentration(NADPH) 4.3e-05 to 0.0001 M, concentration(unknown compound) 0.02 to 0.05 mg/ml, concentration((S)-1-Pyrroline-5-carboxylate) 2.8e-05 to 0.00025 M, Km((S)-1-Pyrroline-5-carboxylate) 0.00012 M
  H+ + NADPH + (S)-1-Pyrroline-5-carboxylate => L-Proline + NADP+; rate law Hyperbolic; pH 6.5, 22 °C; concentration(NADPH) 4.3e-05 to 0.0001 M, concentration(unknown compound) 0.02 to 0.05 mg/ml, Km(NADPH) 0.0002 M, concentration((S)-1-Pyrroline-5-carboxylate) 2.8e-05 to 0.00025 M
Rattus norvegicus: pyrroline-5-carboxylate reductase (EC 1.5.1.2).
  (S)-1-Pyrroline-5-carboxylate + H+ + NADPH => L-Proline + NADP+; rate law Michaelis-Menten; pH 6.8, 25 °C; Vmax 9.833e-08 mol s^-1 g^-1, Km(NADPH) 2.4e-05 ± 1e-05 M, concentration(NADPH) 5e-05 to 0.0006 M
  H+ + NADPH + (S)-1-Pyrroline-5-carboxylate => L-Proline + NADP+; rate law Michaelis-Menten; pH 6.8, 25 °C; Vmax 9.833e-08 mol s^-1 g^-1, Km((S)-1-Pyrroline-5-carboxylate) 0.00014 ± 3e-05 M